MetaCyc pathway class: Seleno-Amino Acid Detoxification

ModelSEED biochemistry holds 17 reactions in this class.

Broader classes: Other Amino Acid Biosynthesis; Detoxification; Inorganic Nutrient Metabolism; Amino Acid Biosynthesis; Degradation/Utilization/Assimilation

Pathways whose reactions all fall in this class (5):
- selenate reduction (6 reactions)
- seleno-amino acid biosynthesis (plants) (3 reactions)
- seleno-amino acid detoxification and volatilization I (2 reactions)
- seleno-amino acid detoxification and volatilization II (6 reactions)
- seleno-amino acid detoxification and volatilization III (1 reactions)